Organism: Shewanella sediminis (strain HAW-EB3)

Member: Lipoprotein signal peptidase, gene lspA (Ssed_1195), UniProt A8FSI3, EC 3.4.23.36
  Release of signal peptides from bacterial membrane prolipoproteins. Hydrolyzes -Xaa-Yaa-Zaa-|-(S,diacylglyceryl)Cys-, in which Xaa is hydrophobic (preferably Leu), and Yaa (Ala or Ser) and Zaa (Gly or Ala) have small, neutral side chains.
  Location: Cell inner membrane; Multi-pass membrane protein
  Function: This protein specifically catalyzes the removal of signal peptides from prolipoproteins.
  Evidence for the pathway: by sequence model

Pathway: lipoprotein biosynthesis (signal peptide cleavage) (protein modification) in Shewanella sediminis (strain HAW-EB3).
